strl-1, Protein STRL-1 (Caenorhabditis elegans)
===============================================

Lipid-related gene in the LIPID MAPS Proteome Database (LMP007928). Gene ID 172846. UniProt O17883, F5GUI0.

Synonyms: CELE_F52F12.7
Similarity: Contains START domain.
GO function: lipid binding (IEA)
Domains: START-like domain; START_lipid-bd_dom; Steroidogenic acute regulatory protein-like